MNXR203320: reaction in the MetaNetX namespace

Reaction: diphosphate + ent-(12E)-labda-8(17),12,14-triene = ent-copalyl diphosphate
Mass and charge balanced.
Compounds:
- diphosphate (MNXM11; chebi:33019), HO7P2, charge -3, SMILES [H]OP(=O)([O-])OP(=O)([O-])[O-]
- ent-(12E)-labda-8(17),12,14-triene (MNXM1411868; chebi:231828), C20H32, charge 0, SMILES C=C/C(C)=C/C[C@@H]1C(=C)CC[C@@H]2C(C)(C)CCC[C@@]12C
- ent-copalyl diphosphate (MNXM720; chebi:58553), C20H33O7P2, charge -3, SMILES C=C1CC[C@@H]2C(C)(C)CCC[C@@]2(C)[C@@H]1CC/C(C)=C/COP(=O)([O-])OP(=O)([O-])[O-]

The same reaction in each source database:
- Rhea 81223: ent-copalyl diphosphate = ent-(12E)-labda-8(17),12,14-triene + diphosphate
